acetylalanine 4-nitroanilide
Bombyx mori, Comparative Toxicogenomics Database, MeSH C044357

Interactions in context:
- APEH protein results in increased hydrolysis of acetylalanine 4-nitroanilide (PMID 26778207)
